Relations of Homo sapiens TBC1D3C in Comparative Toxicogenomics Database, through Pathway Commons

TBC1D3C is affected by 2-palmitoylglycerol [PMID 37199045]; crocidolite asbestos [PMID 29523930]; valproic acid [PMID 29154799].